# 6-phosphofructo-2-kinase/fructose-2,6-biphosphatase 2 complex
Organism: Mus musculus
Complex Portal accession: CPX-2042
Also called: PFK-2:FDPase-2; 6PF-2-K:Fru-2,6-P2ASE cardiac isozyme; PF2K-Pase2 complex
Assembly: Homodimer

Catalyzes the synthesis and degradation of fructose 2,6-bisphosphate, therefore required for both glycolysis and gluconeogenesis. Regulated in the long term at the transcriptional level but the acute reponse is controlled by the phosphorylation state of Ser-32 (By similarity).

Gene Ontology: 6-phosphofructo-2-kinase activity (GO:0003873); glycolytic process (GO:0006096); gluconeogenesis (GO:0006094); 6-phosphofructo-2-kinase/fructose-2,6-biphosphatase 1 complex (GO:0043540); fructose 2,6-bisphosphate metabolic process (GO:0006003); fructose-2,6-bisphosphate 2-phosphatase activity (GO:0004331)

Components:
Pfkfb2 (6-phosphofructo-2-kinase/fructose-2,6-bisphosphatase 2, UniProt P70265), 2 copies

EC: 2.7.1.105, 3.1.3.46
Rhea reactions: RHEA:17289, RHEA:15653
Evidence: biological system reconstruction evidence based on inference from background scientific knowledge used in manual assertion (ECO:0005547)
References: PMID 15581487